Organism: Aspergillus violaceofuscus CBS 115571
Core enzymes: PKS-NRPS

Genes, in cluster order
- pyvA (FAA01291.1): polyketide synthase-nonribosomal peptide synthetase PyvA
- pyvB (FAA01292.1): cytochrome P450 monooxygenase PyvB
- pyvC (FAA01293.1): FAD-dependent monooxygenase PyvC
- pyvD (FAA01294.1): alpha/beta hydrolase PyvD
- pyvE (FAA01295.1): FAD-linked oxidoreductase PyvE
- pyvF (FAA01296.1): glucose-methanol-choline family oxidoreductase PyvF
- pyvG (FAA01297.1): major facilitator superfamily transporter PyvG
- pyvH (FAA01298.1): methyltransferase PyvH

References: PMID 33117309, doi:10.3389/fmicb.2020.562063

The cluster makes pyranoviolin A (FunBGCs FBGC00024).